Pathway figure: Different concentrations of SNP on the betulin content (A) and transcription level of betulin biosynthesis pathway genes after SNP induction (B)
Paper: NO Activates the Triterpenoid Biosynthetic Pathway in Inonotus obliquus Through Multilevel Signaling Regulation to Enhance Its Production. Ping Kou, et al. Int J Mol Sci. 2025 May;26(10). PMC12110904, F2

Caption: Effects of different concentrations of SNP on the betulin content (A) and transcription level of betulin biosynthesis pathway genes after SNP induction (B). The normal arrows represents a one-step enzymatic reaction, while a dashed arrow indicates multiple enzymatic reactions. ** represents significant differences at the p < 0.01 level
